An enzyme class
Reactions measured:
- D-Glucarate <-> H2O + 5-Dehydro-4-deoxy-D-glucarate
- L-Idarate <-> H2O + 5-Dehydro-4-deoxy-D-glucarate
- 4-Deoxy-4-fluoro-D-glucarate <-> 5-Dehydro-4-deoxy-D-glucarate + HF

EC 4.2.1.40, glucarate dehydratase (SABIO-RK enzyme)
Other names: D-glucarate hydro-lyase (5-dehydro-4-deoxy-D-glucarate-forming); D-glucarate dehydratase; D-glucarate hydro-lyase
Class: Lyases > Carbon-oxygen lyases > Hydro-lyases